MNXR164175: reaction in the MetaNetX namespace

Reaction: (5Z,8Z,11Z,14Z)-eicosatetraenoate + a reduced flavin + O2 = 5,6-epoxy-(8Z,11Z,14Z)-eicosatrienoate + an oxidized flavin + H2O
Not balanced or not checked.
EC numbers: 1.14.14.M19

The same reaction in each source database:
- MetaCyc RXN-19055: arachidonate + dioxygen + a reduced [NADPH-hemoprotein reductase] => 5,6-EET + H2O + an oxidized [NADPH-hemoprotein reductase]
